Adenosine pathway in tumor microenvironment
Prognostic impacts of adenosine-related genetic variants in metastatic colorectal cancer patients treated with bevacizumab-based chemotherapy. Ryuma Tokunaga, et al. Clin Colorectal Cancer. ;18(1):e8-e19. PMC6416082, F1

Mechanism of adenosine pathway in tumor microenvironment. Adenosine is autonomously produced from ATP through ADP via CD39 and CD73 expressed mainly on the surface of cancer cells, B cells or Tregs. The work of extracellular adenosine is mainly divided into two directions. For immune cells, adenosine has a potent immunosuppressive ability through A2AR and A2BR. For cancer cells, adenosine stimulates tumor growth and metastasis through A2BR. Abbreviations: CTL, cytotoxic lymphocyte; DC, dendritic cell; NK, natural killer; M2, M2 macrophage; MDSC, myeloid derived suppressor cell; Th1, T helper 1; Th17, T helper 17; Treg, regulatory T cell.
